Pathway figure: Schematic summary for role of NELL2 in PPE gene expression
Paper: Transcriptional Regulatory Role of NELL2 in Preproenkephalin Gene Expression. Chang Man Ha, et al. Mol Cells. 2022 Aug 31;45(8):537-549. PMC9385569, F7

Caption: NELL2 is involved in a functionally opposing dual-faced mechanism in PPE gene transcription. ER-localized NELL2 inhibits Ca+-mediated and PKC-ERK-cFos-dependent signaling and suppresses PPE gene transcription during its release process. Once released, NELL2 binds its unknown receptor and stimulates PKC-ERK-cFos signaling pathway and subsequently activates PPE transcription. Dotted lines represent inhibitory action of ER-localized NELL2 and solid lines represent stimulatory action of released NELL2.
